EC 2.8.2.1: aryl sulfotransferase (BRENDA) (part 1 of 10)
BRENDA pathways: serotonin metabolism
MetaCyc pathways: dopamine degradation; melatonin degradation I; serotonin degradation; thyroid hormone metabolism II (via conjugation and/or degradation)
KEGG pathways: Steroid hormone biosynthesis

Protein in Homo sapiens: studied in [Pacifici 1989, Roth 1981, Chen 2004, Nagar 2006, Allali-Hassani 2007, Prusakiewicz 2007, James 2008, Saruwatari 2008, Yeo 2010, Lu 2010, Rohn 2012, Yoshinari 2011, Yu 2010, Wang 2016]; 2 forms [Rein 1982]; 2 forms: thermolabile TL, thermostable TS [Weinshilboum 1986, Wood 1994, Kudlacek 1995]; 2 forms: simple phenol sulfating P-PST, monoamine sulfating M-PST [Veronese 1994, Whittemore 1985, Ganguly 1995, Liu 2000, Pai 2002, Yeh 2003, Sugahara 2003]; 2 forms of P-PST: PI-PST and PII-PST [Whittemore 1986]; 2 forms of P-PST: PI-PST and PII-PST, differing in their thermostability; 2 forms: simple phenol sulfating P-PST, monoamine sulfating M-PST [Falany 1990, Falany 1994]; hippocampal enzyme form H-PST [Hwang 1997]; SULT1A1 (P50225) (SULT1A3, is a M-PST enzyme form; SULT1A1 (P50225): SULT1A1) [Dajani 1998]; SULT1B1 (O43704) (2 forms: simple phenol sulfating P-PST, monoamine sulfating M-PST) [Sakakibara 1998]; SULT1A3 (P0DMM9) (SULT1A3, is a M-PST enzyme form) [Dajani 1999a]; SULT1A3 (P0DMM9), SULT1A1 (P50225) (SULT1A3 (P0DMM9): SULT1A3, is a M-PST enzyme form; SULT1A1 (P50225): SULT1A1) [Dajani 1999b]; SULT1C1 and SULT1C2; 2 forms: simple phenol sulfating P-PST, monoamine sulfating M-PST [Suiko 2000]; SULT1A1/2, a P-PST enzyme form; 2 forms: simple phenol sulfating P-PST, monoamine sulfating M-PST; SULT1A3, is a M-PST enzyme form [Harris 2000]; thermostable SULT1A1 and thermolabile SULT1A3 [Dubin 2001]; SULT1A1 (P50225) (SULT1A1 allozymes 1 and 2) [Li 2001]; ST1A3 and ST1A5 [Honma 2001]; SULT1B1; SULT1A1 allozymes 1 and 2 [Tabrett 2003]; SULT1A1 (P50225) (SULT1A1 is a P-PST enzyme form) [Chen 2003]; SULT1C2 (O00338), SULT1B1 (O43704), SULT1C4 (O75897) (SULT1A1-A3; thermostable SULT1A1 and thermolabile SULT1A3; SULT1C2 (O00338): SULT1C1; SULT1B1 (O43704): SULT1B2; SULT1C4 (O75897): SULT1C2) [Duffel 2001]; SULT1A1 (P50225) [Lu 2005, Yeh 2005, Meng 2006, King 2006, Murias 2008, Berger 2011]; enzyme form SULT1A1, recombinant; enzyme form SULT1A3, recombinant; enzyme form SULT1E1, recombinant; enzyme form SULT2A1, recombinant [Nakano 2004]; enzyme form PST-P [Yeh 2004]; SULT1A1 (P50225) (SULT1A1 (P50225): enzyme form SULT1A1; SULT1A1 (P50225): enzyme form SULT1A3) [Barnett 2004]; enzyme form SULT1A1 [Novakova 2004]; enzyme form SULT1A1; enzyme form SULT1A3 [Ebmeier 2004, Nishimuta 2005, Davies 2004]; SULT1A3 (P0DMM9) (SULT1A3) [Yasuda 2007a]; SULT1B1 (O43704), SULT1A3 (P0DMM9), SULT1A1 (P50225) (SULT1B1 (O43704): SULT1B1; SULT1A3 (P0DMM9): SULT1A3; SULT1A1 (P50225): SULT1A1) [Riches 2007]
Protein in Homo sapiens: SULT1A3 (P0DMM9) [Itaeaho 2007, Najmanovich 2007, Yasuda 2007b, Bian 2007, Zhang 2016]; SULT1A3 (P0DMM9), SULT1A1 (P50225) (SULT1A3 (P0DMM9): SULT1A3; SULT1A3; SULT1A1 (P50225): SULT1A1; SULT1A1) [Nishimuta 2007]; SULT1B1 (O43704), SULT1A1 (P50225) [Wang 2006a]; SULT1A1 (P50225) (SULT1A1) [Ung 2007, Nowell 2006]; female and male [Furimsky 2008]; SULT1A1 (P50225) (Japanese individuals possessing the polymorphic SULT1A1*2 allele) [Ohtake 2006]; SULT1A1 (P50225) (allelic variants of SULT1A1) [Hempel 2007]; SULT1A1 (P50225) (SULT1A1; SULT1A1) [Meinl 2006]; SULT1A3 (P0DMM9), SULT1A1 (P50225) (SULT1A3 (P0DMM9): SULT1A3; SULT1A1 (P50225): SULT1A1) [Wang 2006b]; SULT1C2 (O00338), SULT1B1 (O43704), SULT1A3 (P0DMM9), SULT1A1 (P50225), SULT1A2 (P50226), SULT4A1 (Q9BR01) (SULT1C2 (O00338): SULT1C*2; SULT1B1 (O43704): SULT1B2; SULT1A3 (P0DMM9): SULT1A3; SULT1A1 (P50225): SULT1A1; SULT1A2 (P50226): SULT1A2; SULT4A1 (Q9BR01): SULT4A1) [Yasuda 2007c]; SULT1A3 (P0DMM9), SULT1A1 (P50225) [Senggunprai 2009]; SULT1A3 (P0DMM9) (isoform SULT1A3) [Bairam 2018, Yamamoto 2016]; SULT1A1 (P50225) (isoform SULT1A1) [Chevereau 2017, Hashimoto 2016]; SULT1B1 (O43704) (isoform SULT1B1) [Tibbs 2016]; SULT1A3 (P0DMM9), SULT1A1 (P50225), SULT4A1 (Q9BR01) (SULT1A3 (P0DMM9): isoform SULT1A3; SULT1A1 (P50225): isoform SULT1A1; SULT4A1 (Q9BR01): isoform SULT4A1) [Idris 2020]; SULT1C4 (O75897) (isoform SULT1C4) [Luo 2016]; SULT1C4 (O75897), SULT1A3 (P0DMM9) (SULT1C4 (O75897): isoform SULT1C4; SULT1A3 (P0DMM9): isoform SULT1A3) [Shimohira 2017]; SULT1C4 (O75897), SULT1A3 (P0DMM9), SULT1A1 (P50225), SULT1A2 (P50226) (SULT1C4 (O75897): isoform SULT1C4; SULT1A3 (P0DMM9): isoform SULT1A3; SULT1A1 (P50225): isoform SULT1A1; SULT1A2 (P50226): isoform SULT1A2) [Jia 2016]
Reaction and mechanism in Homo sapiens: 3'-phosphoadenylyl sulfate + a phenol = adenosine 3',5'-bisphosphate + an aryl sulfate (isozyme P-PST: sequential ordered bisubstrate reaction mechanism) [Whittemore 1986]; 3'-phosphoadenylyl sulfate + a phenol = adenosine 3',5'-bisphosphate + an aryl sulfate (isozyme M-PST: ordered bisubstrate reaction mechanism) [Whittemore 1985]; 3'-phosphoadenylyl sulfate + a phenol = adenosine 3',5'-bisphosphate + an aryl sulfate (Cys70 is not essential for activity) [Falany 1994]; 3'-phosphoadenylyl sulfate + a phenol = adenosine 3',5'-bisphosphate + an aryl sulfate (Glu146 determines the substrate specificity) [Dajani 1998]; 3'-phosphoadenylyl sulfate + a phenol = adenosine 3',5'-bisphosphate + an aryl sulfate (Asp86 is located at the active site in the intercalating mobile loop and responsible for substrate binding) [Pai 2002]; 3'-phosphoadenylyl sulfate + a phenol = adenosine 3',5'-bisphosphate + an aryl sulfate (structure modeling to determine Arg residues involved in the catalytic reaction: Arg257 is essential, located very close to 3'-phosphoadenylyl sulfate, the negative charge of Arg78 is not required, Arg130 is not critical) [Chen 2003]; 3'-phosphoadenylyl sulfate + a phenol = adenosine 3',5'-bisphosphate + an aryl sulfate (mechanism) [Duffel 2001]; 3'-phosphoadenylyl sulfate + a phenol = adenosine 3',5'-bisphosphate + an aryl sulfate (random bi-bi mechanism catalytic mechanism of SULTs, many family members have distinct, but overlapping substrate specificities, the enzymes have a sequential catalytic mechanism that is susceptible to substrate inhibition) [Allali-Hassani 2007]
Natural substrates and products in Homo sapiens: 3'-phosphoadenylylsulfate + dopamine -> adenosine 3',5'-bisphosphate + ? (accounts for approximately 10% of the enzymic activity directed towards catabolism of dopamine) [Roth 1981]; 3'-phosphoadenylylsulfate + a phenol -> adenosine 3',5'-bisphosphate + an aryl sulfate (sulfate conjugation of phenolic biogenic amines, important in the biotransformation of many neurotransmitters, hormones, drugs, and xenobiotic compounds) [Wood 1994, Falany 1994, Dubin 2001, Yeh 2003, Sugahara 2003]; 3'-phosphoadenylylsulfate + minoxidil -> adenosine 3',5'-bisphosphate + minoxidil sulfate (TL- and TS-PST) [Kudlacek 1995]; 3'-phosphoadenylylsulfate + minoxidil -> adenosine 3',5'-bisphosphate + minoxidil sulfate (activation of the substrate) [Kudlacek 1995]; 3'-phosphoadenylylsulfate + a phenol -> adenosine 3',5'-bisphosphate + an aryl sulfate (sulfation of environmental estrogens, overview) [Suiko 2000]; 3'-phosphoadenylylsulfate + a phenol -> adenosine 3',5'-bisphosphate + an aryl sulfate (SULTs, especially SULT1A1, are important in xenobiotic and drug metabolism because of their broad substrate specificity and extensive tissue distribution) [Tabrett 2003]; 3'-phosphoadenylylsulfate + a phenol -> adenosine 3',5'-bisphosphate + an aryl sulfate (phase II drug metabolizing or detoxifying enzyme) [Sugahara 2003]; 3'-phosphoadenylylsulfate + a phenol -> adenosine 3',5'-bisphosphate + an aryl sulfate [Duffel 2001]; SULT1A1, occurring in liver plays the most important role among the human sulfotransferases in the hepatic cytosolic 7-preferential sulfation of phytoestrogens [Nakano 2004]; phenolsulfotransferase is a key enzyme in drug metabolism, bile acid detoxification, and the regulation of intratissue active hormone levels. The increased gene expression of phenolsulfotransferase promotes the efficiency of detoxification. Certain antioxidant phenolic acids could induce PST-P activity in HepG2 cells, by promoting PST-P mRNA and protein expression, suggesting a novel mechanism by which phenolic acids may be implicated in phase II sulfate conjugation. Gallic acid, gentisic acid, p-hydroxybenzoic acid, and p-coumaric acid increase PST-P activity, in a dose-dependent manner. A maximum of 4fold and 5fold induction of PST-P activity is observed for both gallic acid and gentisic acid, adverse effect on cell growth at higher concentrations. A 2fold or 2.5fold increase of PST-P activity is found with either p-coumaric or p-hydroxybenzoic acid treatment, no significant effect is found for ferulic acid treatment [Yeh 2005]
Natural substrates and products in Homo sapiens: culture of HT-29 cells with TNF-alpha increases activity of SULT1A1, TGF-beta increases activity to a lesser extent, insulin also increases activity of SULT1A1. TNF-alpha, TNF-beta and insulin have little effect on activity of enzyme in neuronal cell line SK-N-SH [Davies 2004]; 3'-phosphoadenylyl sulfate + 3-nitro-L-tyrosine -> adenosine 3',5'-bisphosphate + 3-nitro-O4-sulfo-L-tyrosine (sulfation serves as a pathway for the metabolism/regulation of nitrotyrosine, nitrotyrosine O-sulfate is released into the medium of Hep-G2 hepatoma cells) [Yasuda 2007a]; 2 3'-phosphoadenylyl sulfate + 2 dopamine -> 2 adenosine 3',5'-bisphosphate + dopamine 3-O-sulfate + dopamine 4-O-sulfate (SULT1A3) [Itaeaho 2007]; SULT is involved in drug metabolism, detoxification and hormone regulation [Najmanovich 2007]; 3'-phosphoadenylyl sulfate + a phenol -> adenosine 3',5'-bisphosphate + an aryl sulfate [Nishimuta 2007, Murias 2008]; SULT1A1 plays important roles in the presystemic inactivation of b2 agonists in the liver [Nishimuta 2007]; SULT1A3 plays important roles in the presystemic inactivation of b2 agonists in the intestine [Nishimuta 2007]; 3'-phosphoadenylyl sulfate + 5-amino-2-(4-amino-3-fluorophenyl)-6,8-difluoro-7-methyl-4H-1-benzopyran-4-one -> adenosine 3',5'-bisphosphate + ? (i.e. aminoflavone, diaminoflavone analogues with potent growth-inhibitory activity against human breast and renal cancer cells in vitro and antitumor activity in mice bearing human tumor xenografts, aminoflavone binds to DNA in tumor cells and induces DNA-protein cross-links) [Meng 2006]; 3'-phosphoadenylyl sulfate + 4-nitrophenol -> adenosine 3',5'-bisphosphate + 4-nitrophenyl sulfate [Wang 2006a, King 2006, Bian 2007, Nagar 2006, Nowell 2006, Senggunprai 2009]; 3'-phosphoadenylyl sulfate + estradiol -> adenosine 3',5'-bisphosphate + estradiol sulfate (the enzyme also performs the reaction of EC 2.8.2.4, estrone sulfotransferase, with low activity) [Furimsky 2008]; SULT1A1 is a phase II metabolism enzyme responsible for xenobiotic sulfonation, substrate specificity and catalytic function, including its role in the sulfonation of endogenous substrates such as oestrogens from crystal structure, overview, SULT1A1 can also bioactivate compounds, e.g. sulfonate pro-carcinogens such as hydroxymethyl polycyclic aromatic hydrocarbons leading to highly reactive intermediates capable of forming DNA adducts, potentially resulting in mutagenesis, roles of allelic variants, regulation of expression and activities, overview [Hempel 2007]
Natural substrates and products in Homo sapiens: 3'-phosphoadenylyl sulfate + aristolochic acid -> adenosine 3',5'-bisphosphate + ? (herbal preparations containing Aristolochia species lead to progressive nephropathy and urothelial cancer in humans, metabolic activation of aristolichic acid, mutagenic effect, overview) [Meinl 2006]; 3'-phosphoadenylyl sulfate + 6-hydroxydopamine -> adenosine 3',5'-bisphosphate + ? (SULT1A3) [Yasuda 2007b]; 3'-phosphoadenylyl sulfate + 7-hydroxyserotonin -> adenosine 3',5'-bisphosphate + ? (SULT1A3) [Yasuda 2007b]; 3'-phosphoadenylyl sulfate + dopamine -> adenosine 3',5'-bisphosphate + ? [Yasuda 2007b, Bian 2007]; 3'-phosphoadenylyl sulfate + serotonin -> adenosine 3',5'-bisphosphate + ? [Yasuda 2007b]; the enzyme plays an important role in the regulation and homeostasis of monoamine neurotransmitters, by serving as substrates for SULT1A3, 7-hydroxyserotonin or 6-hydroxydopamine may interfere with the homeostasis of endogenous serotonin and dopamine [Yasuda 2007b]; regulation of human SULT1A genes by glucocorticoids, overview [Bian 2007]; SULT1A1 catalyzes the sulfation of small planar phenols such as neurotransmitters, steroid hormones, acetaminophen, and 4-nitrophenol [Nagar 2006]; 3'-phosphoadenylyl sulfate + 2-methoxyestradiol -> adenosine 3',5'-bisphosphate + ? [Nowell 2006]; 3'-phosphoadenylyl sulfate + 4-hydroxytamoxifen -> adenosine 3',5'-bisphosphate + 4-(sulfooxy)tamoxifen (a potent inducer of apoptosis in breast tumor cell lines) [Nowell 2006]; 3'-phosphoadenylyl sulfate + acetaminophen -> adenosine 3',5'-bisphosphate + 4-(acetylamino)phenylsulfate [Nowell 2006]; 3'-phosphoadenylyl sulfate + minoxidil -> adenosine 3',5'-bisphosphate + ? [Nowell 2006]; SULT1A1 sulfates a wide variety of phenolic xenobiotics, as well as iodothyronines, and also certain N-hydroxy heterocyclic and aromatic amines, SULT1A1 is a detoxifying enzyme, overview [Nowell 2006]; SULTs play a role in the metabolism of regulatory hormones, drugs, and carcinogens, they catalyze the sulfonation of simple phenols, estradiol, and thyroid hormones, as well as environmental xenobiotics and drugs, overview [Allali-Hassani 2007]; 3'-phosphoadenylyl sulfate + 3alpha-hydroxytibolone -> adenosine 3',5'-bisphosphate + 3alpha-sulfooxytibolone O-sulfate (sulfation inactivates the hydroxylated metabolite of tibolone, a synthetic steroid used for the treatment for climacteric symptoms and postmenopausal osteoporosis) [Wang 2006b]; 3'-phosphoadenylyl sulfate + 3beta-hydroxytibolone -> adenosine 3',5'-bisphosphate + 3beta-sulfooxytibolone O-sulfate (sulfation inactivates the hydroxylated metabolite of tibolone, a synthetic steroid used for the treatment for climacteric symptoms and postmenopausal osteoporosis) [Wang 2006b]
Natural substrates and products in Homo sapiens: 3'-phosphoadenylyl sulfate + 17beta-estradiol -> adenosine 3',5'-bisphosphate + ? [Yasuda 2007c]; 3'-phosphoadenylyl sulfate + 2-naphthylamine -> adenosine 3',5'-bisphosphate + 2-naphthylamine sulfate [Yasuda 2007c]; 3'-phosphoadenylyl sulfate + caffeic acid -> adenosine 3',5'-bisphosphate + ? [Yasuda 2007c]; 3'-phosphoadenylyl sulfate + N-hydroxy-4-aminobiphenyl -> adenosine 3',5'-bisphosphate + N-(sulfooxy)biphenyl 4-amine [Yasuda 2007c]; 3'-phosphoadenylyl sulfate + phenol -> adenosine 3',5'-bisphosphate + phenyl sulfate [Yasuda 2007c]; SULT1A1 is involved in sulfation of toxicants in cigarette smoke extracts. By serving as substrates for SULTs, cigarette smoke toxicants may interfere with the metabolism of 17beta-estradiol and other endogenous compounds, overview [Yasuda 2007c]; SULT1A2 is involved in sulfation of toxicants in cigarette smoke extracts. By serving as substrates for SULTs, cigarette smoke toxicants may interfere with the metabolism of 17beta-estradiol and other endogenous compounds, overview [Yasuda 2007c]; SULT1A3 is involved in sulfation of toxicants in cigarette smoke extracts. By serving as substrates for SULTs, cigarette smoke toxicants may interfere with the metabolism of 17beta-estradiol and other endogenous compounds, overview [Yasuda 2007c]; SULT1C*2 is involved in sulfation of toxicants in cigarette smoke extracts. By serving as substrates for SULTs, cigarette smoke toxicants may interfere with the metabolism of 17beta-estradiol and other endogenous compounds, overview [Yasuda 2007c]; 3'-phosphoadenylyl sulfate + 1-naphthol -> adenosine 3',5'-bisphosphate + 1-naphthyl sulfate [Senggunprai 2009]; 3'-phosphoadenylyl sulfate + 3,4-dihydroxyphenylacetic acid -> adenosine 3',5'-bisphosphate + ? [Senggunprai 2009]; 3'-phosphoadenylyl sulfate + beta-estradiol -> adenosine 3',5'-bisphosphate + beta-estradiol 3-sulfate [Senggunprai 2009]; 3'-phosphoadenylyl sulfate + dehydroepiandrosterone -> adenosine 3',5'-bisphosphate + ? [Senggunprai 2009]; 3'-phosphoadenylyl sulfate + desipramine -> adenosine 3',5'-bisphosphate + ? [Senggunprai 2009]; 3'-phosphoadenylyl sulfate + L-triiodothyronine -> adenosine 3',5'-bisphosphate + ? [Senggunprai 2009]; 3'-phosphoadenylyl sulfate + xanthurenic acid -> adenosine 3',5'-bisphosphate + ? [Senggunprai 2009]; the enzyme is active in conjugating the polychlorobiphenyl alcohols, e.g. 3'-OH-trichlorobiphenyl, 4'-OH-trichlorobiphenyl and 4'-OH-(chlorobiphenyl)112, SULT2A1 is active with 4-OH-(chlorobiphenyl)34 and 4'-OH-(chlorobiphenyl)68, but not with 4'-OH-nonachlorobiphenyl [James 2008]
Natural substrates and products in Homo sapiens: 3'-phosphoadenylyl sulfate + dopamine <=> adenosine 3',5'-bisphosphate + dopamine sulfate [Lu 2010]; adenosine 3',5'-bisphosphate + dopamine sulfate <=> 3'-phosphoadenylyl sulfate + dopamine [Lu 2010]; 3'-phosphoadenylyl sulfate + 17alpha-ethinylestradiol -> ? [Rohn 2012]; 3'-phosphoadenylyl sulfate + 17beta-estradiol -> ? [Rohn 2012]; 3'-phosphoadenylyl sulfate + 5-chloro-7-iodo-8-quinolinol -> adenosine 3',5'-bisphosphate + 5-chloro-7-iodo-8-quinolinyl sulfate (isoform SULT1A3 is responsible for the 5-chloro-7-iodo-8-quinolinol sulfation in human jejunum) [Yoshinari 2011]; 3'-phosphoadenylyl sulfate + dopamine -> adenosine 3',5'-bisphosphate + dopaminyl sulfate (specific substrate for isoform SULT1A3) [Yoshinari 2011]

References:
[Pacifici 1989] Pacifici, G.M.; Franchi, M.; Giuliani, L. Characterization of sulphotransferase in human ileum and colon (1989), Pharmacology, 38, 146-150.
[Rein 1982] Rein, G.; Glover, V.; Sandler, M. Multiple forms of phenolsulphotransferase in human tissues: selective inhibition by dichloronitrophenol (1982), Biochem. Pharmacol., 31, 1893-1897.
[Roth 1981] Roth, J.A.; Rivett, J.; Renskers, K. Characterization of human brain phenol sulfotransferase (1981), Phenolsulfotransferase, Ment. Health Res. (Sandler, M. , Usdin, E. Eds. ) Macmillan, London, 74-85.
[Weinshilboum 1986] Weinshilboum, R.M. Phenol sulfotransferase in humans: properties, regulation, and function (1986), Fed. Proc., 45, 2223-2228.
[Veronese 1994] Veronese, M.E.; Burgess, W.; Zhu, X.; McManus, M.E. Functional characterization of two human sulphotransferase cDNAs that encode monoamine- and phenol-sulphating forms of phenol sulphotransferase: substrate kinetics, thermal-stability and inhibitor-sensitivity studies (1994), Biochem. J., 302, 497-502.
[Whittemore 1986] Whittemore, R.M.; Pearce, L.B.; Roth, J.A. Purification and kinetic characterization of a phenol-sulfating form of phenol sulfotransferase from human brain (1986), Arch. Biochem. Biophys., 249, 464-471.
[Falany 1990] Falany, C.N.; Vazquez, M.E.; Heroux, J.A.; Roth, J.A. Purification and characterization of human liver phenol-sulfating phenol sulfotransferase (1990), Arch. Biochem. Biophys., 278, 312-318.
[Whittemore 1985] Whittemore, R.M.; Pearce, L.B.; Roth, J.A. Purification and kinetic characterization of a dopamine-sulfating form of phenol sulfotransferase from human brain (1985), Biochemistry, 24, 2477-2482.
[Wood 1994] Wood, T.C.; Aksoy, I.A.; Aksoy, S.; Weinshilboum, R.M. Human liver thermolabile phenol sulfotransferase: cDNA cloning, expression and characterization (1994), Biochem. Biophys. Res. Commun., 198, 1119-1127.
[Falany 1994] Falany, C.N.; Zhuang, W.; Falany, J.L. Characterization of expressed human phenol-sulfating phenol sulfotransferase: effect of mutating cys70 on activity and thermostability (1994), Chem. Biol. Interact., 92, 57-66.
[Kudlacek 1995] Kudlacek, P.E.; Clemens, D.L.; Anderson, R.J. Characterization of recombinant human liver thermolabile phenol sulfotransferase with minoxidil as the substrate (1995), Biochem. Biophys. Res. Commun., 210, 363-369.
[Ganguly 1995] Ganguly, T.C.; Krasnykh, V.; Falany, C.N. Bacterial expression and kinetic characterization of the human monoamine-sulfating form of phenol sulfotransferase (1995), Drug Metab. Dispos., 23, 945-950.
[Hwang 1997] Hwang, S.R.; Palkovits, M.; Hook, V.Y. High level expression and characterization of recombinant human hippocampus phenol sulfotransferase: a novel phenol-sulfating form of phenol sulfotransferase (1997), Protein Expr. Purif., 11, 125-134.
[Dajani 1998] Dajani, R.; Hood, A.M.; Coughtrie, M.W.H. A single amino acid, Glu146, governs the substrate specificity of a human dopamine sulfotransferase, SULT1A3 (1998), Mol. Pharmacol., 54, 942-948.
[Sakakibara 1998] Sakakibara, Y.; Yanagisawa, K.; Takami, Y.; Nakayama, T.; Suiko, M.; Liu, M.C. Molecular cloning, expression, and functional characterization of novel mouse sulfotransferases (1998), Biochem. Biophys. Res. Commun., 247, 681-686.
[Dajani 1999a] Dajani, R.; Sharp, S.; Graham, S.; Bethell, S.S.; Cooke, R.M.; Jamieson, D.J.; Coughtrie, M.W. Kinetic properties of human dopamine sulfotransferase (SULT1A3) expressed in prokaryotic and eukaryotic systems: comparison with the recombinant enzyme purified from Escherichia coli (1999), Protein Expr. Purif., 16, 11-18.
[Dajani 1999b] Dajani, R.; Cleasby, A.; Neu, M.; Wonacott, A.J.; Jhoti, H.; Hood, A.M.; Modi, S.; Hersey, A.; Taskinen, J.; Cooke, R.M.; Manchee, G.R.; Coughtrie, M.W. X-ray crystal structure of human dopamine sulfotransferase, SULT1A3. Molecular modeling and quantitative structure-activity relationship analysis demonstrate a molecular basis for sulfotransferase substrate specificity (1999), J. Biol. Chem., 274, 37862-37868.
[Liu 2000] Liu, M.C.; Suiko, M.; Sakakibara, Y. Mutational analysis of the substrate binding/catalytic domains of human M form and P form phenol sulfotransferases (2000), J. Biol. Chem., 275, 13460-13464.
[Suiko 2000] Suiko, M.; Sakakibara, Y.; Liu, M.C. Sulfation of environmental estrogen-like chemicals by human cytosolic sulfotransferases (2000), Biochem. Biophys. Res. Commun., 267, 80-84.
[Harris 2000] Harris, R.M.; Waring, R.H.; Kirk, C.J.; Hughes, P.J. Sulfation of 'estrogenic' alkylphenols and 17beta-estradiol by human platelet phenol sulfotransferases (2000), J. Biol. Chem., 275, 159-166.
[Dubin 2001] Dubin, R.L.; Hall, C.M.; Pileri, C.L.; Kudlacek, P.E.; Li, X.Y.; Yee, J.A.; Johnson, M.L.; Anderson, R.J. Thermostable (SULT1A1) and thermolabile (SULT1A3) phenol sulfotransferases in human osteosarcoma and osteoblast cells (2001), Bone, 28, 617-624.
[Li 2001] Li, X.; Clemens, D.L.; Cole, J.R.; Anderson, R.J. Characterization of human liver thermostable phenol sulfotransferase (SULT1A1) allozymes with 3,3',5-triiodothyronine as the substrate (2001), J. Endocrinol., 171, 525-532.
[Honma 2001] Honma, W.; Kamiyama, Y.; Yoshinari, K.; Sasano, H.; Shimada, M.; Nagata, K.; Yamazoe, Y. Enzymatic characterization and interspecies difference of phenol sulfotransferases, ST1A forms (2001), Drug Metab. Dispos., 29, 274-281.
[Tabrett 2003] Tabrett, C.A.; Coughtrie, M.W. Phenol sulfotransferase 1A1 activity in human liver: kinetic properties, interindividual variation and re-evaluation of the suitability of 4-nitrophenol as a probe substrate (2003), Biochem. Pharmacol., 66, 2089-2097.
[Pai 2002] Pai, T.G.; Ohkimoto, K.; Sakakibara, Y.; Suiko, M.; Sugahara, T.; Liu, M.C. Manganese stimulation and stereospecificity of the Dopa (3,4-dihydroxyphenylalanine)/tyrosine-sulfating activity of human monoamine-form phenol sulfotransferase. Kinetic studies of the mechanism using wild-type and mutant enzymes (2002), J. Biol. Chem., 277, 43813-43820.
[Chen 2003] Chen, G.; Chen, X. Arginine residues in the active site of human phenol sulfotransferase (SULT1A1) (2003), J. Biol. Chem., 278, 36358-36364.
[Yeh 2003] Yeh, C.T.; Yen, G.C. Effects of phenolic acids on human phenolsulfotransferases in relation to their antioxidant activity (2003), J. Agric. Food Chem., 51, 1474-1479.
[Sugahara 2003] Sugahara, T.; Pai, T.G.; Suiko, M.; Sakakibara, Y.; Liu, M.C. Differential roles of human monoamine (M)-form and simple phenol (P)-form phenol sulfotransferases in drug metabolism (2003), J. Biochem., 133, 259-262.
[Duffel 2001] Duffel, M.W.; Marshall, A.D.; McPhie, P.; Sharma, V.; Jakoby, W.B. Enzymatic aspects of the phenol (aryl) sulfotransferases (2001), Drug Metab. Rev., 33, 369-395.
[Lu 2005] Lu, J.H.; Li, H.T.; Liu, M.C.; Zhang, J.P.; Li, M.; An, X.M.; Chang, W.R. Crystal structure of human sulfotransferase SULT1A3 in complex with dopamine and 3'-phosphoadenosine 5'-phosphate (2005), Biochem. Biophys. Res. Commun., 335, 417-423.
[Chen 2004] Chen, G. Histidine residues in human phenol sulfotransferases (2004), Biochem. Pharmacol., 67, 1355-1361.
[Nakano 2004] Nakano, H.; Ogura, K.; Takahashi, E.; Harada, T.; Nishiyama, T.; Muro, K.; Hiratsuka, A.; Kadota, S.; Watabe, T. Regioselective monosulfation and disulfation of the phytoestrogens daidzein and genistein by human liver sulfotransferases (2004), Drug Metab. Pharmacokinet., 19, 216-226.
[Yeh 2004] Yeh, C.T.; Shih, P.H.; Yen, G.C. Synergistic effect of antioxidant phenolic acids on human phenolsulfotransferase activity (2004), J. Agric. Food Chem., 52, 4139-4143.
[Yeh 2005] Yeh, C.T.; Huang, S.M.; Yen, G.C. Induction of phenolsulfotransferase expression by phenolic acids in human hepatoma HepG2 cells (2005), J. Agric. Food Chem., 53, 4766-4773.
[Barnett 2004] Barnett, A.C.; Tsvetanov, S.; Gamage, N.; Martin, J.L.; Duggleby, R.G.; McManus, M.E. Active site mutations and substrate inhibition in human sulfotransferase 1A1 and 1A3 (2004), J. Biol. Chem., 279, 18799-18805.
[Novakova 2004] Novakova, S.; Van Dyck, S.; Glatz, Z.; Van Schepdael, A.; Hoogmartens, J. Study of enzyme kinetics of phenol sulfotransferase by electrophoretically mediated microanalysis (2004), J. Chromatogr. A, 1032, 319-326.
[Ebmeier 2004] Ebmeier, C.C.; Anderson, R.J. Human thyroid phenol sulfotransferase enzymes 1A1 and 1A3: activities in normal and diseased thyroid glands, and inhibition by thyroid hormones and phytoestrogens (2004), J. Clin. Endocrinol. Metab., 89, 5597-5605.
[Nishimuta 2005] Nishimuta, H.; Tsujimoto, M.; Ogura, K.; Hiratsuka, A.; Ohtani, H.; Sawada, Y. Inhibitory effects of various beverages on ritodrine sulfation by recombinant human sulfotransferase isoforms SULT1A1 and SULT1A3 (2005), Pharm. Res., 22, 1406-1410.
[Davies 2004] Davies, E.; Tsang, C.W.; Ghazali, A.R.; Harris, R.M.; Waring, R.H. Effects of culture with TNF-alpha, TGF-beta and insulin on sulphotransferase (SULT 1A1 and 1A3) activity in human colon and neuronal cell lines (2004), Toxicol. In Vitro, 18, 749-754.
[Yasuda 2007a] Yasuda, S.; Idell, S.; Liu, M.C. Generation and release of nitrotyrosine O-sulfate by HepG2 human hepatoma cells upon SIN-1 stimulation: identification of SULT1A3 as the enzyme responsible (2007), Biochem. J., 401, 497-503.
[Riches 2007] Riches, Z.; Bloomer, J.C.; Coughtrie, M.W. Comparison of 2-aminophenol and 4-nitrophenol as in vitro probe substrates for the major human hepatic sulfotransferase, SULT1A1, demonstrates improved selectivity with 2-aminophenol (2007), Biochem. Pharmacol., 74, 352-358.
[Itaeaho 2007] Itaeaho, K.; Alakurtti, S.; Yli-Kauhaluoma, J.; Taskinen, J.; Coughtrie, M.W.; Kostiainen, R. Regioselective sulfonation of dopamine by SULT1A3 in vitro provides a molecular explanation for the preponderance of dopamine-3-O-sulfate in human blood circulation (2007), Biochem. Pharmacol., 74, 504-510.
[Najmanovich 2007] Najmanovich, R.J.; Allali-Hassani, A.; Morris, R.J.; Dombrovsky, L.; Pan, P.W.; Vedadi, M.; Plotnikov, A.N.; Edwards, A.; Arrowsmith, C.; Thornton, J.M. Analysis of binding site similarity, small-molecule similarity and experimental binding profiles in the human cytosolic sulfotransferase family (2007), Bioinformatics, 23, e104-e109.
[Nishimuta 2007] Nishimuta, H.; Ohtani, H.; Tsujimoto, M.; Ogura, K.; Hiratsuka, A.; Sawada, Y. Inhibitory effects of various beverages on human recombinant sulfotransferase isoforms SULT1A1 and SULT1A3 (2007), Biopharm. Drug Dispos., 28, 491-500.
[Meng 2006] Meng, L.H.; Shankavaram, U.; Chen, C.; Agama, K.; Fu, H.Q.; Gonzalez, F.J.; Weinstein, J.; Pommier, Y. Activation of aminoflavone (NSC 686288) by a sulfotransferase is required for the antiproliferative effect of the drug and for induction of histone gamma-H2AX (2006), Cancer Res., 66, 9656-9664.
[Wang 2006a] Wang, L.Q.; Lehmler, H.J.; Robertson, L.W.; James, M.O. Polychlorobiphenylols are selective inhibitors of human phenol sulfotransferase 1A1 with 4-nitrophenol as a substrate (2006), Chem. Biol. Interact., 159, 235-246.
[King 2006] King, R.S.; Ghosh, A.A.; Wu, J. Inhibition of human phenol and estrogen sulfotransferase by certain non-steroidal anti-inflammatory agents (2006), Curr. Drug Metab., 7, 745-753.
[Ung 2007] Ung, D.; Nagar, S. Variable sulfation of dietary polyphenols by recombinant human sulfotransferase (SULT) 1A1 genetic variants and SULT1E1 (2007), Drug Metab. Dispos., 35, 740-746.
[Furimsky 2008] Furimsky, A.M.; Green, C.E.; Hunt Sharp, L.E.; Catz, P.; Adjei, A.A.; Parman, T.; Kapetanovic, I.M.; Weinshilboum, R.M.; Iyer, L.V. Effect of resveratrol on 17{beta}-estradiol sulfation by human hepatic and jejunal S9 and recombinant SULT1E1 (2008), Drug Metab. Dispos., 36, 129-136.
[Ohtake 2006] Ohtake, E.; Kakihara, F.; Matsumoto, N.; Ozawa, S.; Ohno, Y.; Hasegawa, S.; Suzuki, H.; Kubota, T. Frequency distribution of phenol sulfotransferase 1A1 activity in platelet cells from healthy Japanese subjects (2006), Eur. J. Pharm. Sci., 28, 272-277.
[Hempel 2007] Hempel, N.; Gamage, N.; Martin, J.L.; McManus, M.E. Human cytosolic sulfotransferase SULT1A1 (2007), Int. J. Biochem. Cell Biol., 39, 685-689.
[Meinl 2006] Meinl, W.; Pabel, U.; Osterloh-Quiroz, M.; Hengstler, J.G.; Glatt, H. Human sulphotransferases are involved in the activation of aristolochic acids and are expressed in renal target tissue (2006), Int. J. Cancer, 118, 1090-1097.
[Yasuda 2007b] Yasuda, S.; Liu, M.Y.; Suiko, M.; Sakakibara, Y.; Liu, M.C. Hydroxylated serotonin and dopamine as substrates and inhibitors for human cytosolic SULT1A3 (2007), J. Neurochem., 103, 2679-2689.
[Bian 2007] Bian, H.S.; Ngo, S.Y.; Tan, W.; Wong, C.H.; Boelsterli, U.A.; Tan, T.M. Induction of human sulfotransferase 1A3 (SULT1A3) by glucocorticoids (2007), Life Sci., 81, 1659-1667.
[Nagar 2006] Nagar, S.; Walther, S.; Blanchard, R.L. Sulfotransferase (SULT) 1A1 polymorphic variants *1, *2, and *3 are associated with altered enzymatic activity, cellular phenotype, and protein degradation (2006), Mol. Pharmacol., 69, 2084-2092.
[Nowell 2006] Nowell, S.; Falany, C.N. Pharmacogenetics of human cytosolic sulfotransferases (2006), Oncogene, 25, 1673-1678.
[Allali-Hassani 2007] Allali-Hassani, A.; Pan, P.W.; Dombrovski, L.; Najmanovich, R.; Tempel, W.; Dong, A.; Loppnau, P.; Martin, F.; Thonton, J.; Edwards, A.M.; Bochkarev, A.; Plotnikov, A.N.; Vedadi, M.; Arrowsmith, C.H. Structural and chemical profiling of the human cytosolic sulfotransferases (2007), PLoS Biol., 5, 1063-1078.
[Wang 2006b] Wang, M.; Ebmeier, C.C.; Olin, J.R.; Anderson, R.J. Sulfation of tibolone metabolites by human postmenopausal liver and small intestinal sulfotransferases (SULTs) (2006), Steroids, 71, 343-351.
[Yasuda 2007c] Yasuda, S.; Idell, S.; Fu, J.; Carter, G.; Snow, R.; Liu, M.C. Cigarette smoke toxicants as substrates and inhibitors for human cytosolic SULTs (2007), Toxicol. Appl. Pharmacol., 221, 13-20.
[Prusakiewicz 2007] Prusakiewicz, J.J.; Harville, H.M.; Zhang, Y.; Ackermann, C.; Voorman, R.L. Parabens inhibit human skin estrogen sulfotransferase activity: possible link to paraben estrogenic effects (2007), Toxicology, 232, 248-256.
[Murias 2008] Murias, M.; Miksits, M.; Aust, S.; Spatzenegger, M.; Thalhammer, T.; Szekeres, T.; Jaeger, W. Metabolism of resveratrol in breast cancer cell lines: Impact of sulfotransferase 1A1 expression on cell growth inhibition (2008), Cancer Lett., 261, 172-182.
[Senggunprai 2009] Senggunprai, L.; Yoshinari, K.; Yamazoe, Y. Inhibitory effects of kynurenic acid, a tryptophan metabolite, and its derivatives on cytosolic sulfotransferases (2009), Biochem. J., 422, 455-462.
[James 2008] James, M.O.; Sacco, J.C.; Faux, L.R. Effects of food natural products on the biotransformation of PCBs (2008), Environ. Toxicol. Pharmacol., 25, 211-217.
[Saruwatari 2008] Saruwatari, A.; Okamura, S.; Nakajima, Y.; Narukawa, Y.; Takeda, T.; Tamura, H. Pomegranate juice inhibits sulfoconjugation in Caco-2 human colon carcinoma cells (2008), J. Med. Food, 11, 623-628.
[Yeo 2010] Yeo, M.; Na, Y.M.; Kim, D.K.; Kim, Y.B.; Wang, H.J.; Lee, J.A.; Cheong, J.Y.; Lee, K.J.; Paik, Y.K.; Cho, S.W. The loss of phenol sulfotransferase 1 in hepatocellular carcinogenesis (2010), Proteomics, 10, 266-276.
[Lu 2010] Lu, L.Y.; Hsu, Y.C.; Yang, Y.S. Spectrofluorometric assay for monoamine-preferring phenol sulfotransferase (SULT1A3) (2010), Anal. Biochem., 404, 241-243.
[Rohn 2012] Rohn, K.J.; Cook, I.T.; Leyh, T.S.; Kadlubar, S.A.; Falany, C.N. Potent inhibition of human sulfotransferase 1A1 by 17alpha-ethinylestradiol: role of 3-phosphoadenosine 5-phosphosulfate binding and structural rearrangements in regulating inhibition and activity (2012), Drug Metab. Dispos., 40, 1588-1595.
[Berger 2011] Berger, I.; Guttman, C.; Amar, D.; Zarivach, R.; Aharoni, A. The molecular basis for the broad substrate specificity of human sulfotransferase 1A1 (2011), PLoS ONE, 6, e26794.
[Yoshinari 2011] Yoshinari, K.; Sakamoto, M.; Senggunprai, L.; Yamazoe, Y. Clioquinol is sulfated by human jejunum cytosol and SULT1A3, a human-specific dopamine sulfotransferase (2011), Toxicol. Lett., 206, 229-233.
[Yu 2010] Yu, X.; Dhakal, I.B.; Beggs, M.; Edavana, V.K.; Williams, S.; Zhang, X.; Mercer, K.; Ning, B.; Lang, N.P.; Kadlubar, F.F.; Kadlubar, S. Functional genetic variants in the 3-untranslated region of sulfotransferase isoform 1A1 (SULT1A1) and their effect on enzymatic activity (2010), Toxicol. Sci., 118, 391-403.
[Wang 2016] Wang, T.; Cook, I.; Leyh, T.S. Isozyme specific allosteric regulation of human sulfotransferase 1A1 (2016), Biochemistry, 55, 4036-4046.
[Zhang 2016] Zhang, L.; Kurogi, K.; Liu, M.; Schnapp, A.; Williams, F.; Sakakibara, Y.; Suiko, M.; Liu, M. Sulfation of benzyl alcohol by the human cytosolic sulfotransferases (SULTs): A systematic analysis (2016), J. Appl. Toxicol., 36, 1090-1094.
[Bairam 2018] Bairam, A.F.; Rasool, M.I.; Alherz, F.A.; Abunnaja, M.S.; El Daibani, A.A.; Kurogi, K.; Liu, M.C. Effects of human SULT1A3/SULT1A4 genetic polymorphisms on the sulfation of acetaminophen and opioid drugs by the cytosolic sulfotransferase SULT1A3 (2018), Arch. Biochem. Biophys., 648, 44-52 .
[Chevereau 2017] Chevereau, M.; Glatt, H.; Zalko, D.; Cravedi, J.P.; Audebert, M. Role of human sulfotransferase 1A1 and N-acetyltransferase 2 in the metabolic activation of 16 heterocyclic amines and related heterocyclics to genotoxicants in recombinant V79 cells (2017), Arch. Toxicol., 91, 3175-3184 .
[Tibbs 2016] Tibbs, Z.; Falany, C. An engineered heterodimeric model to investigate SULT1B1 dependence on intersubunit communication (2016), Biochem. Pharmacol., 115, 123-133 .
[Yamamoto 2016] Yamamoto, A.; Kurogi, K.; Schiefer, I.T.; Liu, M.Y.; Sakakibara, Y.; Suiko, M.; Liu, M.C. Human cytosolic sulfotransferase SULT1A3 mediates the sulfation of dextrorphan (2016), Biol. Pharm. Bull., 39, 1432-1436 .
[Hashimoto 2016] Hashimoto, K.; Zaitseva, I.N.; Bonala, R.; Attaluri, S.; Ozga, K.; Iden, C.R.; Johnson, F.; Moriya, M.; Grollman, A.P.; Sidorenko, V.S. Sulfotransferase-1A1-dependent bioactivation of aristolochic acid I and N-hydroxyaristolactam I in human cells (2016), Carcinogenesis, 37, 647-655 .
[Idris 2020] Idris, M.; Mitchell, D.J.; Gordon, R.; Sidharthan, N.P.; Butcher, N.J.; Minchin, R.F. Interaction of the brain-selective sulfotransferase SULT4A1 with other cytosolic sulfotransferases effects on protein expression and function (2020), Drug Metab. Dispos., 48, 337-344 .
[Luo 2016] Luo, L.; Zhou, C.; Hui, Y.; Kurogi, K.; Sakakibara, Y.; Suiko, M.; Liu, M.C. Human cytosolic sulfotransferase SULT1C4 mediates the sulfation of doxorubicin and epirubicin (2016), Drug Metab. Pharmacokinet., 31, 163-166 .
[Shimohira 2017] Shimohira, T.; Kurogi, K.; Hashiguchi, T.; Liu, M.C.; Suiko, M.; Sakakibara, Y. Regioselective production of sulfated polyphenols using human cytosolic sulfotransferase-expressing Escherichia coli cells (2017), J. Biosci. Bioeng., 124, 84-90 .
[Jia 2016] Jia, C.; Luo, L.; Kurogi, K.; Yu, J.; Zhou, C.; Liu, M.-C. Identification of the human SULT enzymes involved in the metabolism of rotigotine (2016), J. Clin. Pharmacol., 56, 754-760 .